Candidate Homo sapiens genes, from OCR of the figure and alias matching: WNT10B, WNT11, WNT2B, WNT8B, FZD4, WNT7B, WNT8A, FZD8, FZD9, FZD6, FZD7, WNT5A, WNT6, FZD10, BTRC, MYC, CCND1, WNT5B, WNT3A, WNT10A, WNT16, WNT4, WNT1, WNT2, WNT3, FZD3, WNT7A, CTNNB1, BIRC5, WNT9A, WNT9B, FZD1, FZD2, FZD5

Caption: Pattern Diagram of SFRP blocking the WNT pathway. SFRP, secreted frizzled-related protein. β-TrCP, β-transducin repeats-containing proteins; TCF/LEF, T-cell factor/lymphocyte enhancer factor.
Paper: Association between SFRP promoter hypermethylation and different types of cancer: A systematic review and meta-analysis. Jun Yu, et al. Oncol Lett. 2019 Oct;18(4):3481-3492. PMC6733008, F1
Pathway figure: Pattern Diagram of SFRP blocking the WNT pathway
